RFC1 (Homo sapiens): relations recorded in PhosphoSitePlus

RFC1 has its phosphorylation controlled by CDK1 [PMID 12930972, 20068231, 21712546, 21857030, 21983960, 23312004 and 4 more].